# Nucleoplasm;Primary cilium
Organism: Homo sapiens
Source: HPA subcellular, additional location

Members (3):
FZD4, SEPTIN3, STING1